Gne (MGI:MGI:1354951)
GO-CAM causal activity model. Organism: Mus musculus.

Annotated activities:
- Gne has catalytic activity [PMID 10103025]
- Gne acts causally upstream of or within N-acetylneuraminate biosynthetic process [PMID 10103025]